OptFlux repository model iMA871: Galactoglucomannan
Organism: an organism that the file does not name
1 reaction.

- 0.435 UDP-galactose + 0.435 GDP-mannose_C16H25N5O16P2 + 0.13 UDP-glucose_C15H24N2O17P2 → Galactoglucomannan + 0.435 GDP_C10H15N5O11P2 + 0.565 UDP_C9H14N2O12P2 in the cytoplasm. Lumped reaction for biosynthesis of galactoglucomannan, no gene assigned.